Purine metabolism in Corynebacterium striatum
Subsystem of iCstr1197FB23 (BioModels MODEL2304270003), a genome-scale metabolic model of Corynebacterium striatum. It holds 51 reactions and 49 genes.

- AMP + ATP ⇌ 2 ADP in the default. Adenylate kinase (EC 2.7.4.3), encoded by I6J27_00235.
- ATP → CAMP + Diphosphate in the default. Adenylate cyclase (EC 4.6.1.1), encoded by I6J27_01365 or I6J27_03055 or I6J27_04015.
- CAMP + H2O → AMP + H+ in the default. 3',5'-cyclic-nucleotide phosphodiesterase (EC 3.1.4.17, 3.1.4.53), no gene assigned.
- P1,P4-Bis(5'-adenosyl) tetraphosphate + H2O → 2 ADP + 2 H+ in the default. Ap4A hydrolase (EC 3.6.1.41), encoded by I6J27_08720.
- L-Glutamine + H2O + 5-Phospho-alpha-D-ribose 1-diphosphate → L-Glutamate + Diphosphate + 5-Phospho-beta-D-ribosylamine in the default. Glutamine phosphoribosyldiphosphate amidotransferase (EC 2.4.2.14), encoded by I6J27_05250.
- ATP + Glycine + 5-Phospho-beta-D-ribosylamine ⇌ ADP + N1-(5-Phospho-D-ribosyl)glycinamide + H+ + Phosphate in the default. Phosphoribosylglycinamide synthase (EC 6.3.4.13), encoded by I6J27_05180.
- 10-Formyltetrahydrofolate + N1-(5-Phospho-D-ribosyl)glycinamide ⇌ N2-Formyl-N1-(5-phospho-D-ribosyl)glycinamide + H+ + 5,6,7,8-Tetrahydrofolate in the default. Phosphoribosylglycinamide formyltransferase (EC 2.1.2.2), encoded by I6J27_11965 or I6J27_04695.
- 10-Formyltetrahydrofolate + 5-Amino-1-(5-Phospho-D-ribosyl)imidazole-4-carboxamide ⇌ 5-Formamido-1-(5-phospho-D-ribosyl)imidazole-4-carboxamide + 5,6,7,8-Tetrahydrofolate in the default. Phosphoribosylaminoimidazolecarboxamide formyltransferase (EC 2.1.2.3), encoded by I6J27_11960.
- H2O + IMP ⇌ 5-Formamido-1-(5-phospho-D-ribosyl)imidazole-4-carboxamide in the default. IMP cyclohydrolase (EC 2.1.2.3, 3.5.4.10), encoded by I6J27_11960.
- ATP + Formate + N1-(5-Phospho-D-ribosyl)glycinamide → ADP + N2-Formyl-N1-(5-phospho-D-ribosyl)glycinamide + H+ + Phosphate in the default. GAR transformylase-T (EC 2.1.2.-), encoded by I6J27_04695.
- ATP + GTP → AMP + Guanosine 3'-diphosphate 5'-triphosphate in the default. GTP diphosphokinase (EC 2.7.6.5), encoded by I6J27_08805.
- H2O + Inosine → Hypoxanthine + D-Ribose in the default. Inosine hydrolase (EC 3.2.2.1, 3.2.2.2, 3.2.2.8), encoded by I6J27_09735.
- Hypoxanthine + 5-Phospho-alpha-D-ribose 1-diphosphate → IMP + Diphosphate in the default. Hypoxanthine phosphoribosyltransferase (Hypoxanthine) (EC 2.4.2.8), encoded by I6J27_02685 or I6J27_04925.
- L-Aspartate + GTP + IMP → N6-(1,2-Dicarboxyethyl)-AMP + GDP + 2 H+ + Phosphate in the default. Adenylosuccinate synthase (EC 6.3.4.4), encoded by I6J27_04685.
- N6-(1,2-Dicarboxyethyl)-AMP ⇌ AMP + Fumarate in the default. Adenylsuccinate lyase (EC 4.3.2.2), encoded by I6J27_05185.
- (S)-2-[5-Amino-1-(5-phospho-D-ribosyl)imidazole-4-carboxamido]succinate ⇌ 5-Amino-1-(5-Phospho-D-ribosyl)imidazole-4-carboxamide + Fumarate in the default. Adenylosuccinate lyase (EC 4.3.2.2), encoded by I6J27_05185.
- H2O + IMP + NAD+ → H+ + NADH + Xanthosine 5'-phosphate in the default. IMP dehydrogenase (EC 1.1.1.205), encoded by I6J27_10265 or (I6J27_13765 and I6J27_13770).
- ATP + Ammonium + Xanthosine 5'-phosphate → AMP + GMP + 2 H+ + Diphosphate in the default. GMP synthase (EC 6.3.5.2), encoded by I6J27_02820.
- ATP + GMP ⇌ ADP + GDP in the default. Guanylate kinase (GMP:ATP) (EC 2.7.4.8), encoded by I6J27_09950.
- GMP + H2O → Guanosine + Phosphate in the default. 5'-nucleotidase (GMP) (EC 3.1.3.5), encoded by I6J27_06895.
- Guanosine + H2O → Guanine + D-Ribose in the default. Ribosylpyrimidine nucleosidase (EC 3.2.2.1, 3.2.2.8), encoded by I6J27_09735.
- Guanine + H2O + H+ → Ammonium + Xanthine in the default. Guanine deaminase (EC 3.5.4.3), no gene assigned.
- 5-Phospho-alpha-D-ribose 1-diphosphate + Xanthine → Diphosphate + Xanthosine 5'-phosphate in the default. Xanthine phosphoribosyltransferase (EC 2.4.2.22, 2.4.2.8), encoded by I6J27_02685 or I6J27_04925.
- ATP + L-Glutamine + H2O + Xanthosine 5'-phosphate → AMP + L-Glutamate + GMP + 2 H+ + Diphosphate in the default. GMP synthase (EC 6.3.5.2), encoded by I6J27_13750 or I6J27_02820.
- Guanine + 5-Phospho-alpha-D-ribose 1-diphosphate → GMP + Diphosphate in the default. Guanine phosphoribosyltransferase (EC 2.4.2.22, 2.4.2.7, 2.4.2.8), encoded by I6J27_02685 or I6J27_04925.
- ATP + GDP ⇌ ADP + GTP in the default. Nucleoside-diphosphate kinase (ATP:GDP) (EC 2.7.4.6), encoded by I6J27_06250.
- DAMP + H2O → Deoxyadenosine + Phosphate in the default. 5'-nucleotidase (dAMP) (EC 3.1.3.5, 3.1.3.89), no gene assigned.
- AMP + H2O → Adenosine + Phosphate in the default. 5'-nucleotidase (AMP) (EC 3.1.3.5), encoded by I6J27_06895.
- Adenosine + H2O → Adenine + D-Ribose in the default. Adenosine hydrolase (EC 3.2.2.1, 3.2.2.7, 3.2.2.8), encoded by I6J27_09735.
- Adenine + 5-Phospho-alpha-D-ribose 1-diphosphate → AMP + Diphosphate in the default. Adenine phosphoribosyltransferase (EC 2.4.2.7, 2.4.2.8), encoded by I6J27_08800.
- ATP + H2O → ADP + H+ + Phosphate in the default. Nucleoside-triphosphatase (ATP) (EC 3.6.1.15, 3.6.1.3, 3.6.1.5, 3.6.1.8, 3.6.3.1, 3.6.3.10, 3.6.3.11, 3.6.3.12, 3.6.3.14, 3.6.3.15, 3.6.3.16, 3.6.3.17, 3.6.3.18, 3.6.3.19, 3.6.3.2, 3.6.3.20, 3.6.3.21, 3.6.3.22, 3.6.3.23, 3.6.3.24, 3.6.3.25, 3.6.3.26, 3.6.3.27, 3.6.3.28, 3.6.3.29, 3.6.3.3, 3.6.3.30, 3.6.3.31, 3.6.3.32, 3.6.3.33, 3.6.3.34, 3.6.3.35, 3.6.3.36, 3.6.3.37, 3.6.3.38, 3.6.3.39, 3.6.3.4, 3.6.3.40, 3.6.3.41, 3.6.3.42, 3.6.3.43, 3.6.3.44, 3.6.3.46, 3.6.3.47, 3.6.3.48, 3.6.3.49, 3.6.3.5, 3.6.3.50, 3.6.3.51, 3.6.3.52, 3.6.3.53, 3.6.3.54, 3.6.3.6, 3.6.3.7, 3.6.3.8, 3.6.3.9, 3.6.4.1, 3.6.4.10, 3.6.4.11, 3.6.4.12, 3.6.4.13, 3.6.4.2, 3.6.4.3, 3.6.4.4, 3.6.4.5, 3.6.4.6, 3.6.4.7, 3.6.4.8, 3.6.4.9), encoded by I6J27_12565 or I6J27_04565.
- H2O + ITP → H+ + IDP + Phosphate in the default. Nucleoside-triphosphatase (ITP) (EC 3.6.1.5), encoded by I6J27_12565.
- GTP + H2O → GDP + H+ + Phosphate in the default. Nucleoside-triphosphatase (GTP) (EC 3.6.1.15, 3.6.1.5, 3.6.5.1, 3.6.5.2, 3.6.5.3, 3.6.5.4, 3.6.5.5, 3.6.5.6), encoded by I6J27_08270 or I6J27_11185 or I6J27_11270 or I6J27_11295 or I6J27_12565 or I6J27_00460 or (I6J27_00455 and I6J27_01510).
- H2O + XTP → H+ + Diphosphate + Xanthosine 5'-phosphate in the default. Nucleoside triphosphate pyrophosphorylase (xtp) (EC 3.6.1.-, 3.6.1.66), encoded by I6J27_05605.
- GTP + H2O → GMP + H+ + Diphosphate in the default. Nucleoside triphosphate pyrophosphorylase (gtp) (EC 3.6.1.-, 3.6.1.8, 3.6.1.9), encoded by I6J27_11520 or I6J27_02805.
- ATP + H2O → AMP + H+ + Diphosphate in the default. Nucleoside triphosphate pyrophosphorylase (atp) (EC 3.6.1.8, 3.6.1.9), encoded by I6J27_11520.
- H2O + ITP → H+ + IMP + Diphosphate in the default. Nucleoside triphosphate pyrophosphorylase (itp) (EC 3.6.1.-, 3.6.1.8, 3.6.1.9), encoded by I6J27_05605.
- 5-amino-1-(5-phospho-D-ribosyl)imidazole-4-carboxylate + L-Aspartate + ATP → (S)-2-[5-Amino-1-(5-phospho-D-ribosyl)imidazole-4-carboxamido]succinate + ADP + 2 H+ + Phosphate in the default. Phosphoribosylaminoimidazolesuccinocarboxamide synthase (EC 6.3.2.6), encoded by I6J27_05190.
- ADP + Reduced thioredoxin → DADP + H2O + Oxidized thioredoxin in the default. Ribonucleoside-diphosphate reductase (ADP) (EC 1.17.4.1), encoded by I6J27_03315 or I6J27_03920 or I6J27_05520 or I6J27_06145 or I6J27_06155 or (I6J27_05525 and I6J27_05535) or (I6J27_05525 and I6J27_06145).
- ATP + DADP ⇌ ADP + DATP in the default. Nucleoside-diphosphate kinase (ATP:dADP) (EC 2.7.4.6), encoded by I6J27_06250.
- GDP + Reduced thioredoxin → DGDP + H2O + Oxidized thioredoxin in the default. Ribonucleoside-diphosphate reductase (GDP) (EC 1.17.4.1), encoded by I6J27_03315 or I6J27_03920 or I6J27_05520 or I6J27_06155 or (I6J27_05525 and I6J27_05535) or (I6J27_05525 and I6J27_06145).
- ATP + DGMP ⇌ ADP + DGDP in the default. Deoxyguanylate kinase (dGMP:ATP) (EC 2.7.4.12, 2.7.4.13, 2.7.4.8), encoded by I6J27_09950.
- ATP + DGDP ⇌ ADP + DGTP in the default. Nucleoside-diphosphate kinase (ATP:dGDP) (EC 2.7.4.6), encoded by I6J27_06250.
- DGTP + H2O → DGMP + H+ + Diphosphate in the default. Nucleoside triphosphate pyrophosphorylase (dgtp) (EC 3.6.1.-, 3.6.1.19, 3.6.1.9), encoded by I6J27_11520 or I6J27_02805.
- DGTP + H2O → Deoxyguanosine + Inorganic triphosphate in the default. Nucleoside triphosphate tripolyhydrolase (EC 3.1.5.1), encoded by I6J27_06715.
- ATP + Reduced thioredoxin → DATP + H2O + Oxidized thioredoxin in the default. Ribonucleoside triphosphate reductase  ATP (EC 1.17.4.2), encoded by I6J27_00475 or I6J27_05520.
- GTP + Reduced thioredoxin → DGTP + H2O + Oxidized thioredoxin in the default. Ribonucleoside triphosphate reductase  GTP (EC 1.17.4.2), encoded by I6J27_00475 or I6J27_05520.
- ATP + H+ + Sulfate → Adenosine 5'-phosphosulfate + Diphosphate in the default. Sulfate adenylyltransferase (EC 2.7.7.4), encoded by I6J27_04510 and I6J27_04515.
- Adenosine 5'-phosphosulfate + ATP → ADP + H+ + 3'-Phosphoadenylyl sulfate in the default. Adenylyl-sulfate kinase (EC 2.7.1.25), encoded by I6J27_04515.
- H2O + Xanthosine → D-Ribose + Xanthine in the default. Xanthosine hydrolase (EC 3.2.2.1), encoded by I6J27_09735.
- ATP + H2O → ADP + H+ + Phosphate in the default. ATP maintenance requirement (EC 3.6.1.15, 3.6.1.3, 3.6.1.5, 3.6.1.8, 3.6.3.1, 3.6.3.10, 3.6.3.11, 3.6.3.12, 3.6.3.14, 3.6.3.15, 3.6.3.16, 3.6.3.17, 3.6.3.18, 3.6.3.19, 3.6.3.2, 3.6.3.20, 3.6.3.21, 3.6.3.22, 3.6.3.23, 3.6.3.24, 3.6.3.25, 3.6.3.26, 3.6.3.27, 3.6.3.28, 3.6.3.29, 3.6.3.3, 3.6.3.30, 3.6.3.31, 3.6.3.32, 3.6.3.33, 3.6.3.34, 3.6.3.35, 3.6.3.36, 3.6.3.37, 3.6.3.38, 3.6.3.39, 3.6.3.4, 3.6.3.40, 3.6.3.41, 3.6.3.42, 3.6.3.43, 3.6.3.44, 3.6.3.46, 3.6.3.47, 3.6.3.48, 3.6.3.49, 3.6.3.5, 3.6.3.50, 3.6.3.51, 3.6.3.52, 3.6.3.53, 3.6.3.54, 3.6.3.6, 3.6.3.7, 3.6.3.8, 3.6.3.9, 3.6.4.1, 3.6.4.10, 3.6.4.11, 3.6.4.12, 3.6.4.13, 3.6.4.2, 3.6.4.3, 3.6.4.4, 3.6.4.5, 3.6.4.6, 3.6.4.7, 3.6.4.8, 3.6.4.9), no gene assigned.

Genes: I6J27_00235, I6J27_01365, I6J27_03055, I6J27_04015, I6J27_09735, I6J27_08800, I6J27_04515, I6J27_05185, I6J27_04685, I6J27_11960, I6J27_08720, I6J27_09950, I6J27_11965, I6J27_04695, I6J27_05250, I6J27_02820, I6J27_13750, I6J27_08805, I6J27_02685, I6J27_04925, I6J27_10265, I6J27_13765, I6J27_13770, I6J27_06250, I6J27_06895, I6J27_12565, I6J27_04565, I6J27_08270, I6J27_11185, I6J27_11270, I6J27_11295, I6J27_00460, I6J27_00455, I6J27_01510, I6J27_11520, I6J27_02805, I6J27_05605, I6J27_06715, I6J27_05180, I6J27_05190, I6J27_03315, I6J27_03920, I6J27_05520, I6J27_06145, I6J27_06155, I6J27_05525, I6J27_05535, I6J27_00475, I6J27_04510